MNXR206023: reaction in the MetaNetX namespace

Reaction: L-leucine + L-lysine + L-arginine = Lysyl-Arginyl-Leucine + 3 H(+) + 2 H2O
Mass and charge balanced.
Compounds:
- L-leucine (MNXM1106761; chebi:57427), C6H13NO2, charge 0, SMILES CC(C)C[C@H]([NH3+])C(=O)[O-]
- L-lysine (MNXM1364268; chebi:32551), C6H15N2O2, charge 1, SMILES [NH3+]CCCC[C@H]([NH3+])C(=O)[O-]
- L-arginine (MNXM739527; chebi:32682), C6H15N4O2, charge 1, SMILES NC(=[NH2+])NCCC[C@H]([NH3+])C(=O)[O-]
- Lysyl-Arginyl-Leucine (MNXM1560668; vmhM:lysargleu), C18H36N7O4, charge -1, SMILES [H]/N=C(/N)NCCCC(N=C([O-])C(N)CCCCN)C(O)=NC(CC(C)C)C(=O)O
- H(+) (MNXM1; mnx:PROTON), H, charge 1, SMILES [H+]
- H2O (WATER; mnx:WATER), H2O, charge 0, SMILES [H]O[H]

The same reaction in each source database:
- VMH LYSARGLEUr: 2 Water + h + Lysyl-Arginyl-Leucine => L-lysine + L-arginine + L-leucine
